Transport processes and regulatory mechanisms in A- and B- and non-A, non-B IC
Intercalated Cells of the Kidney Collecting Duct in Kidney Physiology. Renee Rao, et al. Semin Nephrol. ;39(4):353-367. PMC6629462, F1

A) This diagram illustrates the major transport proteins that define three CD cell types: PCs which expresse ENaC and ROMK; the acid-secreting A-IC; the HCO3--secreting Cl--reabsorbing type B-IC. In cortical and OMCD, A-ICs express apically the V-ATPase and the H+/K+-ATPase and AE1 (kidney isoform) at their basolateral membrane. The B-ICs express pendrin apically as well a Na+-driven Cl–/HCO3–exchanger called NDCBE. Together NDCBE and pendrin reabsorb NaCL in an electroneutral mode, while Na+ exits the B-Ics via AE4, and the pathway of basolateral Cl- exit is still unclear. In B-ICs the basolateral V-ATPase rather than the Na,K-ATPase, generates the potential to reabsorb luminal NaCl.B) The HCO3- sensor sAC and its downstream effector PKA work in concert to activate V-ATPase at the apical membrane. This activation is counteracted by the metabolic sensor AMPK, an enzyme upregulated in response to ischemia or metabolic or increased cellular [AMP]/[ATP]. AMPK then mediates the downregulation of V-ATPase.

Possible Homo sapiens genes, matched automatically to the figure's text: PC, AIC, RHCG, RHBG
